Type: protein
Organism: Homo sapiens

Curated causal relations that act on it:
- NUTF2 (Nuclear transport factor 2) up-regulates the activity of [this protein] by binding.
  Evidence (PMID 7744965; Homo sapiens, HeLa cell): Our data suggest that NTF2 interacts directly with NPC protein 1362 and exerts its effect at a relatively late step in the nuclear protein import pathway. We obtained a cDNA encoding NTF2 and showed that the recombinant protein restores transport activity to p62-pretreated cytosol.
- MAPK12 (Mitogen-activated protein kinase 12) destabilizes [this protein] by phosphorylation at Ser272 (SGTSTTTsTAATATA), Thr269 (GAASGTStTTSTAAT).
  Evidence (PMID 30401435; Homo sapiens, HEK-293 cell): We further show that imidazole propionate impairs insulin signaling at the level of insulin receptor substrate through the activation of p38γ MAPK, which promotes p62 phosphorylation and, subsequently, activation of mechanistic target of rapamycin complex 1 (mTORC1).

Regulated entity: NUP62
Identifier: P37198
Protein name: Nuclear pore glycoprotein p62